Organism: Homo sapiens
Source: PhosphoSitePlus kinase-substrate dataset
Notation: residue and position, then seven residues on each side, with modifiable residues in lower case

Substrates (4):
- MYL2 (myosin light chain 2): S15 KRAGGANsNVFsMFE (in vivo and in vitro)
- MYL12A (myosin light chain 12A): S19 KRPQRAtsNVFAMFD (in vitro, chicken kinase); T18 KKRPQRAtsNVFAMF (in vitro, chicken kinase)
- MYL9 (myosin light chain 9): S20 KRPQRAtsNVFAMFD (in vitro, chicken kinase); T19 KKRPQRAtsNVFAMF (in vitro); S20 KRPQRAtsNVFAMFD (in vitro)
- MYL12B (myosin light chain 12B): S20 KRPQRAtsNVFAMFD (in vivo and in vitro); T19 KKRPQRAtsNVFAMF (in vitro)

Kinase: MYLK (myosin light chain kinase)
